Alzheimer’s Disease and Tau Self-Assembly: In the Search of the Missing Link
Alzheimer’s Disease and Tau Self-Assembly: In the Search of the Missing Link. Andrea González, et al. Int J Mol Sci. 2022 Apr;23(8):4192. PMC9032712, F2

Upstream: “Damage signals”, represented by the red arrow, activate the microglia that release cytotoxic compounds such as cytokines, as demonstrated by the theory of neuroimmunomodulation []: (1). These proinflammatory cytokines, such as IL-1 and IL-6, signaled by red circles, activate membrane receptors in the neuron (2) which activates a signaling pathway that promotes the formation of the CDK5/p25 complex, which is mainly responsible for tau hyperphosphorylation (3). Downstream: Hyperphosphorylated tau increasing the number of binding sites for phosphates in the same molecule (4). Structural changes occur as a result of post-translational modifications, facilitating the formation of oligomers in neurons. Therefore, the ‘native’ protein is altered, and subsequently tau folds abnormally (misfolding) (5). Hyperphosphorylated tau, not bound to microtubules, binds in pairs, forming paired helical filaments (PHF). The polymerization of tau requires inductor molecules such as polyanions (6). Consequences of this pathological process include neural dysfunction or death from apoptosis. In this case, the PHF moves to the extracellular fluid accessing the nearby cell, acting as a nucleation seed and forming new aggregates of tau, and AD disease is observed (7). Symbology: 1.—Red arrow: damage signal. 2.—Red circle: cytokines. 3.—Gray key: hyperphosphorylation process. 4.—Chain: the missing link.
